EC 6.3.5.4: asparagine synthase (glutamine-hydrolysing) (BRENDA) (part 4 of 5)
Reaction: ATP + L-aspartate + L-glutamine + H2O = AMP + diphosphate + L-asparagine + L-glutamate

Hwang, I.S.; An, S.H.; Hwang, B.K. Pepper asparagine synthetase 1 (CaAS1) is required for plant nitrogen assimilation and defense responses to microbial pathogens (2011), Plant J., 67, 749-762.
Organisms: Capsicum annuum
Protein: gene CaAS1
Natural substrates and products: ATP + L-aspartate + L-glutamine + H2O -> AMP + diphosphate + L-asparagine + L-glutamate
Cofactors: ATP
Function: evolution (CaAS1 and its related plant proteins all contain an AsnB domain and an ASN synthetase domain); malfunction (silencing of CaAS1 gene results in enhanced susceptibility to Xanthomonas campestris pv. vesicatoria infection, phenotypes, overview); transgenic Arabidopsis thaliana plants that overexpress CaAS1 exhibit enhanced resistance to Pseudomonas syringae pv. tomato DC3000 and Hyaloperonospora arabidopsidis; physiological function (silencing of the gene encoding AS1 results in enhanced susceptibility to Xanthomonas campestris pv. vesicatoria infection. Transgenic Arabidopsis thaliana plants that overexpress CaAS1 exhibit enhanced resistance to Pseudomonas syringae pv. tomato DC3000 and Hyaloperonospora arabidopsidis. Increased CaAS1 expression influences early defense responses in diseased leaves, including increased electrolyte leakage, reactive oxygen species and nitric oxide burst. In CaAS1-silenced pepper and/or CaAS1-overexpressing Arabidopsis, CaAS1-dependent changes in asparagine levels correlate with increased susceptibility or defense responses to microbial pathogens, respectively); physiological function (asparagine synthetase 1 is essential for plant defense to microbial pathogens. Increased CaAS1 expression influences early defense responses in diseased leaves, including increased electrolyte leakage, reactive oxygen species and nitric oxide bursts. In plants, increased conversion of aspartate to asparagine appears to be associated with enhanced resistance to bacterial and oomycete pathogens, phenotypes, overview)
Expression: up-regulated (infection with Xanthomonas campestris pv. vesicatoria induces early and strong CaAS1 expression in leaves. Significant induction of CaAS1 expression occurs in pepper leaves following treatment with salicylic acid, methyl jasmonate or wounding); up-regulated (infection with Xanthomonas campestris pv. vesicatoria induces early and strong CaAS1 expression in pepper leaves)
Source tissue: leaf
Cloning: gene CaAS1, enzyme overexpression in transgenic Arabidopsis thaliana plants leads to enhanced resistance of the plants to Pseudomonas syringae pv. tomato DC3000 and Hyaloperonospora arabidopsidis, phenotypes, overview
Application: agriculture (transgenic Arabidopsis thaliana plants that overexpress CaAS1 exhibit enhanced resistance to Pseudomonas syringae pv. tomato DC3000 and Hyaloperonospora arabidopsidis. Increased CaAS1 expression influences early defense responses in diseased leaves, including increased electrolyte leakage, reactive oxygen species and nitric oxide burst. In CaAS1-silenced pepper and/or CaAS1-overexpressing Arabidopsis, CaAS1-dependent changes in asparagine levels correlate with increased susceptibility or defense responses to microbial pathogens, respectively)
Names used: AS1; asparagine synthetase 1; CaAS1

Duff, S.M.; Qi, Q.; Reich, T.; Wu, X.; Brown, T.; Crowley, J.H.; Fabbri, B. A kinetic comparison of asparagine synthetase isozymes from higher plants (2011), Plant Physiol. Biochem., 49, 251-256.
Organisms: Glycine max, Zea mays
Protein: asn1 (B4FFJ0), AsnS2 (B5U8J7), AsnS3 (B5U8J8), AsnS4 (B5U8J9) (asn1 (B4FFJ0): isoform AsnS1; asn1 (B4FFJ0): isozyme AsnS1; isozyme AsnS1; AsnS2 (B5U8J7): isoform AsnS2; AsnS2 (B5U8J7): isozyme AsnS2; isozyme AsnS2; AsnS3 (B5U8J8): isoform AsnS3; AsnS3 (B5U8J8): isozyme AsnS3; isozyme AsnS3; AsnS4 (B5U8J9): isoform AsnS4; AsnS4 (B5U8J9): isozyme AsnS4; isozyme AsnS4) [Zea mays]
Natural substrates and products: ATP + L-aspartate + L-glutamine + H2O -> AMP + diphosphate + L-asparagine + L-glutamate [Zea mays]
Substrates and products: ATP + L-Asp + L-Gln -> AMP + diphosphate + L-Asn + L-Glu [Glycine max, Zea mays]; ATP + L-Asp + NH3 -> AMP + diphosphate + L-Asn [Glycine max, Zea mays]
Cofactors: ATP [Zea mays]
Metals and ions: Mg2+ (required) [Zea mays]
Inhibitors (-): asparagine [Glycine max]; asparagine (competitive; competitive) [Zea mays]; glutamate [Glycine max]; glutamate (competitive; competitive) [Zea mays]; L-asparagine (competitive inhibition) [Zea mays]; L-glutamate (competitive inhibition) [Zea mays]
Ki: 0.25 mM for asparagine (pH 7.6, 22°C) [Zea mays]; 0.25 mM for L-asparagine (pH 7.6, temperature not specified in the publication, recombinant nontagged soluble isozyme ZmAsn2) [Zea mays]; 0.3 mM for glutamate (pH 7.6, 22°C) [Zea mays]; 0.3 mM for L-glutamate (pH 7.6, temperature not specified in the publication, recombinant nontagged soluble isozyme ZmAsn2) [Zea mays]
IC50: 1.1 mM for asparagine (pH 7.6, 22°C) [Zea mays]; 1.1 mM for L-asparagine (pH 7.6, temperature not specified in the publication, recombinant His-tagged isozyme ZmAsn1) [Zea mays]; 1.2 mM for glutamate (pH 7.6, 22°C) [Glycine max, Zea mays]; 1.2 mM for L-glutamate (pH 7.6, temperature not specified in the publication, recombinant His-tagged isozyme ZmAsn4) [Zea mays]; 1.3 mM for glutamate (pH 7.6, 22°C) [Zea mays]; 1.3 mM for asparagine (pH 7.6, 22°C) [Glycine max, Zea mays]; 1.3 mM for L-asparagine (pH 7.6, temperature not specified in the publication, recombinant His-tagged isozyme ZmAs4) [Zea mays]; 1.3 mM for L-glutamate (pH 7.6, temperature not specified in the publication, recombinant His-tagged isozyme ZmAsn1) [Zea mays]; 1.3 mM for L-glutamate (pH 7.6, temperature not specified in the publication, recombinant His-tagged isozyme ZmAsn3) [Zea mays]; 1.3 mM for L-glutamate (pH 7.6, temperature not specified in the publication, recombinant nontagged soluble isozyme ZmAsn2) [Zea mays]; 1.4 mM for asparagine (pH 7.6, 22°C) [Zea mays]; 1.4 mM for L-asparagine (pH 7.6, temperature not specified in the publication, recombinant nontagged soluble isozyme ZmAsn2) [Zea mays]; 1.5 mM for asparagine (pH 7.6, 22°C) [Zea mays]; 1.5 mM for L-asparagine (pH 7.6, temperature not specified in the publication, recombinant His-tagged isozyme ZmAsn3) [Zea mays]
KM: the AsnS isozymes are kinetically distinct with substantial differences in Km (Gln) and Vmax values, overview. None of the enzymes has cooperative enzyme kinetics [Zea mays]; 0.09 mM for L-glutamine (pH 7.6, temperature not specified in the publication, recombinant His-tagged isozyme ZmAsn2) [Zea mays]; 0.097 mM for ATP (pH 7.6, 22°C) [Zea mays]; 0.097 mM for ATP (pH 7.6, temperature not specified in the publication, recombinant His-tagged isozyme ZmAsn3) [Zea mays]; 0.1-1 mM for ATP (pH 7.6, temperature not specified in the publication, recombinant His-tagged isozyme ZmAsn1) [Zea mays]; 0.1-1 mM for L-glutamine (pH 7.6, temperature not specified in the publication, recombinant nontagged soluble isozyme ZmAsn2) [Zea mays]; 0.1-2 mM for L-aspartate (pH 7.6, temperature not specified in the publication, recombinant His-tagged isozyme ZmAsn3) [Zea mays]; 0.106 mM for ATP (pH 7.6, 22°C) [Glycine max]; 0.11 mM for ATP (pH 7.6, 22°C) [Zea mays]; 0.11 mM for L-Gln (pH 7.6, 22°C) [Zea mays]; 0.125 mM for ATP (pH 7.6, 22°C) [Zea mays]; 0.125 mM for ATP (pH 7.6, temperature not specified in the publication, recombinant nontagged isozyme soluble ZmAsn2) [Zea mays]; 0.128 mM for ATP (pH 7.6, 22°C) [Zea mays]; 0.128 mM for ATP (pH 7.6, temperature not specified in the publication, recombinant His-tagged isozyme ZmAsn2) [Zea mays]; 0.128 mM for ATP (pH 7.6, temperature not specified in the publication, recombinant His-tagged isozyme ZmAsn4) [Zea mays]; 0.233 mM for L-Gln (pH 7.6, 22°C) [Zea mays]; 0.233 mM for L-glutamine (pH 7.6, temperature not specified in the publication, recombinant His-tagged isozyme ZmAsn4) [Zea mays]; 0.254 mM for L-Gln (pH 7.6, 22°C) [Glycine max]; 0.423 mM for L-Gln (pH 7.6, 22°C) [Zea mays]; 0.423 mM for L-glutamine (pH 7.6, temperature not specified in the publication, recombinant His-tagged isozyme ZmAsn3) [Zea mays]; 0.543 mM for L-Gln (pH 7.6, 22°C) [Zea mays]; 0.543 mM for L-glutamine (pH 7.6, temperature not specified in the publication, recombinant His-tagged isozyme ZmAsn1) [Zea mays]; 0.75 mM for NH3 (pH 7.6, 22°C) [Zea mays]; 0.85 mM for L-Asp (pH 7.6, 22°C) [Glycine max]; 0.9-1 mM for L-aspartate (pH 7.6, temperature not specified in the publication, recombinant nontagged soluble isozyme ZmAsn2) [Zea mays]; 0.91 mM for L-Asp (pH 7.6, 22°C) [Zea mays]; 0.93 mM for L-Asp (pH 7.6, 22°C) [Zea mays]; 0.93 mM for L-aspartate (pH 7.6, temperature not specified in the publication, recombinant His-tagged isozyme ZmAsn4) [Zea mays]; 0.98 mM for L-Asp (pH 7.6, 22°C) [Zea mays]; 0.98 mM for L-aspartate (pH 7.6, temperature not specified in the publication, recombinant His-tagged isozyme ZmAsn1) [Zea mays]; 0.98 mM for L-aspartate (pH 7.6, temperature not specified in the publication, recombinant His-tagged isozyme ZmAsn2) [Zea mays]; 1.2 mM for L-Asp (pH 7.6, 22°C) [Zea mays]; 8.4 mM for NH3 (pH 7.6, 22°C) [Zea mays]; 9 mM for NH3 (pH 7.6, 22°C) [Zea mays]; 9.9 mM for NH3 (pH 7.6, 22°C) [Zea mays]
Function: metabolism (Asn is a major amino acid in maize and since AsnS is the primary means of Asn synthesis in plants it plays a very important role in nitrogen metabolism) [Zea mays]
pH optimum: 7.6 (assay at) [Zea mays]
Cloning: expression in Escherichia coli [Glycine max, Zea mays]; gene asnS, expression of C-terminally His-tagged isozyme AsnS1 in Escherichia coli strains BL21(DE3) and Rosetta(DE3) mainly in the inclusion bodies [Zea mays]; gene asnS2, expression of nontagged isozyme ZmAsnS2 in Escherichia coli, expression of C-terminally His-tagged isozyme AsnS2 in Escherichia coli strains BL21(DE3) and Rosetta(DE3) mainly in the inclusion bodies although small amounts of ZmAsnS2 are recovered in the soluble fraction [Zea mays]; gene asnS3, expression of C-terminally His-tagged isozyme AsnS3 in Escherichia coli strains BL21(DE3) and Rosetta(DE3) mainly in the inclusion bodies [Zea mays]; gene asnS4, expression of C-terminally His-tagged isozyme AsnS4 in Escherichia coli strains BL21(DE3) and Rosetta(DE3) mainly in the inclusion bodies [Zea mays]
Purification: development of a method to refold recombinant AsnS from inclusion bodies [Zea mays]; refolded, solubilized recombinant His-tagged isozyme AsnS1 by nickel affinity chromatography [Zea mays]; refolded, solubilized recombinant His-tagged isozyme AsnS2 by nickel affinity chromatography, recombinant nontagged isozyme ZmAsnS2 from Escherichia coli by anion exchange chromatography [Zea mays]; refolded, solubilized recombinant His-tagged isozyme AsnS4 by nickel affinity chromatography [Zea mays]; refolded, solubilized recombinant His-tagged isozyme by nickel affinity chromatography [Zea mays]
Renaturation: refolding of recombinant C-terminally His-tagged enzyme from Escherichia coli strains BL21(DE3) and Rosetta(DE3) inclusion bodies to active proteins, method development using 6-8 M guanidine-HCl, overview. Vmax of the enzyme is lowered about 30% by refolding, but Km values for all three substrates show no substantial change [Zea mays]; refolding of recombinant C-terminally His-tagged enzymes from Escherichia coli strains BL21(DE3) and Rosetta(DE3) inclusion bodies to active proteins, method development using 6-8 M guanidine-HCl, overview. Vmax of the enzyme is lowered about 30% by refolding, but Km values for all three substrates show no substantial change [Zea mays]; refolding of recombinant C-terminally His-tagged isozyme AsnS1 from Escherichia coli strains BL21(DE3) and Rosetta(DE3) inclusion bodies to active protein, method development using 6-8 M guanidine-HCl, overview. Vmax of the enzyme is lowered about 30% by refolding, but Km values for all three substrates show no substantial change [Zea mays]
Application: analysis (development of a sensitive, non-radioactive assay for AsnS, based on incubation of desalted enzyme and substrates and then direct detection of either product asparagine or glutamate by HPLC) [Zea mays]
Names used: ASNS [Zea mays]; AsnS1 [Zea mays]; AsnS2 [Zea mays]; AsnS3 [Zea mays]; AsnS4 [Zea mays]; Asparagine synthetase [Zea mays]

Maaroufi-Dguimi, H.; Debouba, M.; Gaufichon, L.; Clement, G.; Gouia, H.; Hajjaji, A.; Suzuki, A. An Arabidopsis mutant disrupted in ASN2 encoding asparagine synthetase 2 exhibits low salt stress tolerance (2011), Plant Physiol. Biochem., 49, 623-628.
Organisms: Arabidopsis thaliana
Function: malfunction (salt tolerance of Arabidopsis knockout mutant with T-DNA insertion in ASN2 gene encoding asparagines synthetase is investigated. Results indicate that the knockout mutant is impaired in nitrogen assimilation and translocation under salt treatment); physiological function (Arabidopsis knockout mutant with T-DNA insertion in ASN2 gene, subject to 100 mM NaCl stress for 6 to 24 h. The salt treatment decreases chlorophyll and soluble protein contents, and increases ammonium level in the asn2-1 leaves. The salinity induces ASN1 mRNA level in the wild-type and asn2-1 leaves. The salt treatment inhibits the transcript and protein levels of chloroplastic glutamine synthetase 2, EC 6.3.1.2 in the wild-type and asn2-1 leaves)
Source tissue: leaf
Names used: asparagine synthetase 2

Balasubramanian, M.N.; Butterworth, E.A.; Kilberg, M.S. Asparagine synthetase: regulation by cell stress and involvement in tumor biology (2013), Am. J. Physiol. Endocrinol. Metab., 304, E789-E799.
Organisms: Homo sapiens
Natural substrates and products: ATP + L-aspartate + L-glutamine + H2O -> AMP + diphosphate + L-asparagine + L-glutamate
Cofactors: ATP
Function: human enzyme activity is highly regulated in response to cell stress, primarily by increased transcription from a single gene located on chromosome 7, ASNS transcription control by C/EBP-ATF response element within the promoter. Protein limitation or an imbalanced dietary amino acid composition activate the ASNS gene through the amino acid response, a process that is replicated in cell culture through limitation for any single essential amino acid; physiological function (elevated expression of ASNS protein is associated with resistance to asparaginase therapy in childhood acute lymphoblastic leukemia and may be a predictive factor in drug sensitivity for certain solid tumors as well. Activation of the GCN2-eIF2-ATF4 signaling pathway, leading to increased ASNS expression, appears to be a component of solid tumor adaptation to nutrient deprivation and/or hypoxia, roles of the enzyme in fetal development, tissue differentiation, and tumor growth, overview. Possible correlation between ASNase sensitivity and the DNA methylation status of the ASNS gene)
Expression: up-regulated (human enzyme activity is highly regulated in response to cell stress, primarily by increased transcription from a single gene located on chromosome 7. Protein limitation or an imbalanced dietary amino acid composition activate the ASNS gene through the amino acid response, a process that is replicated in cell culture through limitation for any single essential amino acid. Endoplasmic reticulum stress also increases ASNS transcription through the PERK-eIF2-ATF4 arm of the unfolded protein response. Both the amino acid response and unfolded protein response lead to increased synthesis of ATF4, which binds to the C/EBP-ATF response element and induces ASNS transcription)
Localisation: endoplasmic reticulum
Source tissue: the enzyme is ubiquitous in its organ distribution in mammals, but basal expression is relatively low in tissues other than the exocrine pancreas; pancreas
Names used: ASNS; Asparagine synthetase

Li, Z.; Zhu, L.; Xu, J.; Mon, H.; Lee, J.M.; Kusakabe, T. Amino Acid deprivation-induced expression of asparagine synthetase regulates the growth and survival of cultured silkworm cells (2013), Arch. Insect Biochem. Physiol., 83, 57-68.
Organisms: Bombyx mori
Protein: Q2L9S5
Natural substrates and products: ATP + L-aspartate + L-glutamine + H2O -> AMP + diphosphate + L-asparagine + L-glutamate
Cofactors: ATP
Function: malfunction (silencing of the BmASNS gene enhances the sensitivity of silkworm cells to amino acid starvation. Ectopic overexpression of BmASNS gene effectively inhibits cell growth in silkworm cells, whereas its overexpression can rescue cell growth upon amino acid deprivation treatment. Silkworm cells lacking BmASNS under the condition of amino acid deprivation show severely impaired proliferation); physiological function (BmAsns protein negatively regulates silkworm cell proliferation. The recovery of cell growth by overexpressed BmAsns protein is due to the rapid turnover of autophagic vacuoles in the cells)
Source tissue: BmN4 cell; BmN4-SID1 cell (the cell line expresses a Caenorhabditis elegans SID-1 (CeSID-1) transmembrane protein with the ability to uptake double-stranded RNA into the cells); cell culture
Variants: RNA interference is used to silence BmASNS expression in silkworm cells
Subunits: x * 62800, about, sequence calculation
Molecular weight: 62800 Da (x * 62800, about, sequence calculation)
Cloning: from BmN4 cells, recombinant expression of the GFP-tagged or Venus fluorescent protein-tagged enzyme in BmN4 cells
Names used: ASNS; Asparagine synthetase

Canales, J.; Rueda-Lopez, M.; Craven-Bartle, B.; Avila, C.; Canovas, F.M. Novel insights into regulation of asparagine synthetase in conifers (2012), Front. Plant Sci., 3, 100.
Organisms: Pinus pinaster
Protein: D9IXC8, E7EAQ2 (D9IXC8: AS2; gene PpAS2; E7EAQ2: AS1; gene PpAS1)
Natural substrates and products: ATP + L-aspartate + L-glutamine + H2O -> AMP + diphosphate + L-asparagine + L-glutamate
Cofactors: ATP
Function: evolution (genes PpAS1 and PpAS2 encode both class II asparagine synthetases suggesting an ancient origin of the genes in plants. Amino acid residues essential for aspartate, AMP, and glutamine binding are conserved); evolution (genes PpAS1 and PpAS2 encode both class II asparagine synthetases suggesting an ancient origin of the genes in plants. Amino acid residues essential for aspartate, AMP, and glutamine binding are conserved, except valine268, included in the AMP binding site, which has been replaced by an isoleucine in the AS2 sequence); physiological function (the expression of PpAS1 is regulated by developmental and environmental factors)
Expression: up-regulated (gene PpAS1 expression is upregulated during drought, and in the dark in all organs. PpAS1 transcripts accumulate with seedlings that are grown under high concentrations of nitrate or ammonium. Ability of PtMYB1 to activate the transcription of PpAS1 in vivo, PtMYB1 negatively regulates PpAS1 promoter in pine protoplasts)
Source tissue: cotyledon; hypocotyl; comparative expression analysis of isozymes during pine development, quantitative real time-PCR expression analysis, overview. PpAS2 expression is essentially constitutive; comparative expressionanalysis of isozymes during pine development, quantitative real time-PCR expression analysis, overview; root
Variants: PpAS2 transcript abundance is not affected by any nitrogen treatments or by water stress, PpAS2 expression is essentially constitutive; up (gene PpAS2 expression is upregulated during drought, but the level of PpAS2 transcripts is not altered by darkness)
Subunits: x * 66500, about, sequence calculation; x * 66800, about, sequence calculation
Molecular weight: 66500 Da (x * 66500, about, sequence calculation); 66800 Da (x * 66800, about, sequence calculation)
Cloning: gene PpAS1, DNA and amino acid sequence analysis, sequence comparisons, phylogenetic analysis, genetic regulation of AS1 transcription, overview; gene PpAS2, DNA and amino acid sequence analysis, sequence comparisons, phylogenetic analysis
Names used: Asparagine synthetase

Gaufichon, L.; Marmagne, A.; Yoneyama, T.; Hase, T.; Clement, G.; Trassaert, M.; Xu, X.; Shakibaei, M.; Najihi, A.; Suzuki, A. Impact of the disruption of ASN3-encoding asparagine synthetase on Arabidopsis development (2016), Agronomy, 6, 12 .
Organisms: Arabidopsis thaliana, Arabidopsis thaliana Col-0
Protein: ASN3 (Q9LFU1) [Arabidopsis thaliana, Arabidopsis thaliana Col-0]
Natural substrates and products: ATP + L-aspartate + L-glutamine + H2O -> AMP + diphosphate + L-asparagine + L-glutamate [Arabidopsis thaliana, Arabidopsis thaliana Col-0]
Cofactors: ATP [Arabidopsis thaliana]
Metals and ions: Mg2+ (required) [Arabidopsis thaliana]
Function: evolution (phylogenetic analysis has grouped ASN1 in dicot-subclass I while ASN2 and ASN3 are placed in dicot-subclass II) [Arabidopsis thaliana]; malfunction (no visible phenotype is detected for the asn3-1 and asn3-2 mutant. Both asn3-1 and asn3-2 rosette leaves contain wild-type levels of chlorophyll and ammonium content, indicating that ASN3 disruption does not cause a defective nitrogen status during vegetative growth. During seed development, leaves and stems serve as source tissues to supply nitrogen resources to developing siliques which in turn deliver nitrogen to seeds. When compared to wild-type seeds, asn3-1 seeds display reduced glutamine (by 30%), asparagine (20%) and aspartate (20%) contents while exhibiting increased glutamate (10%) amounts) [Arabidopsis thaliana]; physiological function (asparagine synthetase transfers the amide group of glutamine to aspartate, forming asparagine and glutamate. Asparagine, glutamine, aspartate and glutamate are important nitrogen carriers transported in the phloem, asparagine is a major nitrogen transporter since it contains more nitrogen per carbon (2N:4C) compared to glutamine (2N:5C), aspartate (1N:4C) and glutamate (1N:5C). Role of isozyme ASN3-encoded asparagine synthetase during vegetative growth, seed development and germination of Arabidopsis thaliana, overview) [Arabidopsis thaliana]
Source tissue: leaf (rosette leaves, of 35-day-old plants) [Arabidopsis thaliana]; silique (fourth siliques numbered from the top of 35-day-old plants) [Arabidopsis thaliana]
Variants: phenotypes of isozyme ASN3 knockout mutant lines asn3-1 (SALK_053490) and asn3-2 (SALK_074279), The level of ASN3 mRNA is reduced to 2.5% and 15% of the wild-type value in the seeds of asn3-1 and asn3-2, respectively, overview. Impact of ASN3 disruption on asparagine, glutamine, aspartate and glutamate levels in asn3-1 siliques and compared to wild-type: The young siliques of the asn3-1 knockout line show an increase in glutamine (Glnasn3-1 to GlnCol-0 ratio of 1.014), glutamate (Gluasn3-1 to GluCol-0 ratio of 1.189) and aspartate (Aspasn3-1 to AspCol-0 ratio of 1.149) and a decrease in asparagine (Asnasn3-1 to AsnCol-0 ratio of 0.902) [Arabidopsis thaliana]
Subunits: x * 65200, about, sequence calculation [Arabidopsis thaliana]
Cloning: gene ASN3, real-time quantitative RT-PCR isozyme expression analysis [Arabidopsis thaliana]
Names used: ASN3 [Arabidopsis thaliana]; At5g10240 [Arabidopsis thaliana]

Xu, H.; Curtis, T.; Powers, S.; Raffan, S.; Gao, R.; Huang, J.; Heiner, M.; Gilbert, D.; Halford, N. Genomic, biochemical, and modeling analyses of asparagine synthetases from wheat (2018), Front. Plant Sci., 8, 2237 .
Organisms: Triticum aestivum
Protein: LOC123060166 (A0A1D5VHV8), A0A1D5YL35 (cv. Spark; LOC123060166 (A0A1D5VHV8): cv. Spark; A0A1D5YL35: cv. Spark)
Natural substrates and products: ATP + L-aspartate + L-glutamine + H2O -> AMP + diphosphate + L-asparagine + L-glutamate
Substrates and products: the enzyme continues to produce glutamate even when the synthesis of asparagine has ceased due to a lack of aspartate
Cofactors: ATP
Metals and ions: Mg2+ (required)
Function: physiological function (asparagine synthesis is catalyzed by the enzyme asparagine synthetase, and occurs by the ATP-dependent transfer of the amino group of glutamine to a molecule of aspartate to generate glutamate and asparagine); physiological function (asparagine synthesis is catalyzed by the enzyme asparagine synthetase, and occurs by the ATP-dependent transfer of the amino group of glutamine to a molecule of aspartate to generate glutamate and asparagine, isozyme TaASN1 is an active asparagine synthetase, producing asparagine and glutamate from glutamine and aspartate, reaction modeling. There are large differences in the free asparagine concentration of grain from different wheat varieties); physiological function (asparagine synthesis is catalyzed by the enzyme asparagine synthetase, and occurs by the ATP-dependent transfer of the amino group of glutamine to a molecule of aspartate to generate glutamate and asparagine, isozyme TaASN2 is an active asparagine synthetase, producing asparagine and glutamate from glutamine and aspartate, reaction modeling, There are also large differences in the free asparagine concentration of grain from different wheat varieties)
Source tissue: leaf
Variants: variety Chinese Spring lacks a TaASN2 gene in the B genome
Subunits: x * 65060, ASN1, sequence calculation; x * 65490, ASN1, sequence calculation; x * 66240, ASN1, sequence calculation
pH optimum: 7.6 (assay at)
Temperature optimum: 30 °C (assay at)
Cloning: gene ASN1, a single copy gene located on chromosome 5 of each genome, genetic organization, DNA and amino acid sequence determination and analysis, sequence comparisons, recombinant expression in Escherichia coli strain Rosetta DE3; gene ASN2, a single copy gene located on chromosome 3 of each genome, variety Chinese Spring lacks a TaASN2 gene in the B genome, DNA and amino acid sequence determination and analysis, sequence comparisons, genetic organization, recombinant expression in Escherichia coli strain Rosetta DE3; gene ASN3, two copies of TaASN3 are found on chromosome 1 of each genome, termed TaASN3.1 and TaASN3.2, DNA and amino acid sequence determination and analysis, sequence comparisons, genetic organization, recombinant expression in Escherichia coli strain Rosetta DE3; gene ASN4, a single copy gene located on chromosome 4 of each genome, DNA and amino acid sequence determination and analysis, sequence comparisons
Names used: Asparagine synthetase; TaASN1; TaASN2; TaASN4

Manhas, R.; Tripathi, P.; Khan, S.; Sethu Lakshmi, B.; Lal, S.K.; Gowri, V.S.; Sharma, A.; Madhubala, R. Identification and functional characterization of a novel bacterial type asparagine synthetase A a tRNA synthetase paralog from Leishmania donovani (2014), J. Biol. Chem., 289, 12096-12108 .
Organisms: Leishmania donovani, Leishmania donovani BPK282A1
Protein: E9BLE1 [Leishmania donovani, Leishmania donovani BPK282A1]
Natural substrates and products: ATP + L-aspartate + L-glutamine + H2O -> AMP + diphosphate + L-asparagine + L-glutamate [Leishmania donovani, Leishmania donovani BPK282A1]; ATP + L-aspartate + NH3 -> AMP + diphosphate + L-asparagine (also reaction of EC 6.3.1.1) [Leishmania donovani, Leishmania donovani BPK282A1]; L-glutamine + H2O -> L-glutamate + NH3 [Leishmania donovani, Leishmania donovani BPK282A1]
Substrates and products: asparagine is formed in two steps: the beta-carboxylate group of aspartate is first activated by ATP to form an aminoacyl-AMP before its amidation by a nucleophilic attack with an ammonium ion. LdASNA is active and preferentially utilizes ammonia, although it is also capable of utilizing glutamine as a nitrogen source [Leishmania donovani, Leishmania donovani BPK282A1]
Cofactors: ATP [Leishmania donovani]
Metals and ions: Mg2+ (required) [Leishmania donovani]
KM: 0.6 mM for L-aspartate (recombinant enzyme, pH 7.8, 37°C) [Leishmania donovani]; 1.2 mM for ATP (recombinant enzyme, pH 7.8, 37°C) [Leishmania donovani]; 5.95 mM for NH3 (recombinant enzyme, pH 7.8, 37°C) [Leishmania donovani]; 10.3 mM for L-glutamine (recombinant enzyme, pH 7.8, 37°C) [Leishmania donovani]
Specific activity: 0.0696 µmol/min/mg (purified recombinant enzyme, pH 7.8, 37°C, substrate L-asparate) [Leishmania donovani]
Function: metabolism (asparagine is formed by two structurally distinct asparagine synthetases in prokaryotes. One is the ammonia-utilizing asparagine synthetase A (AsnA, EC 6.3.1.1), and the other is asparagine synthetase B (AsnB, EC 6.3.5.4) that uses glutamine or ammonia as a nitrogen source. Sequence-based analysis suggests that Leishmania spp. possess the asparagine tRNA synthetase paralogue asparagine synthetase A (LdASNA) that is ammonia-dependent, but enzyme LdASNA from Leishmania donovani is both ammonia- and glutamine-dependent, EC 6.3.5.4) [Leishmania donovani]; physiological function (enzyme LdASNA is essential for survival of the Leishmania parasite) [Leishmania donovani]
Localisation: cytosol [Leishmania donovani]; mitochondrion [Leishmania donovani]; subcellular localization study using GFP-tagged enzyme [Leishmania donovani]
Source tissue: kinetoplastid [Leishmania donovani]; promastigote [Leishmania donovani]
Variants: gene deletion mutations of gene asnA are attempted via targeted gene replacement. Gene deletion of LdASNA leads to growth delay in mutants. Chromosomal null mutants of LdASNA cannot be obtained as the double transfectant mutants show aneuploidy [Leishmania donovani]
Subunits: x * 40000, about, sequence calculation, x * 44000, recombinant Hi6-tagged enzyme, SDS-PAGE [Leishmania donovani]
pH optimum: 7.8 (assay at) [Leishmania donovani]
Temperature optimum: 37 °C (assay at) [Leishmania donovani]
pI: 5.4 (sequence calculation) [Leishmania donovani]
Cloning: gene LDBPK_300470, DNA and amino acid sequence determination and analysis, sequence comaparisons and phylogenetic analysis, cloning of the pSP-alpha-blast-alpha-ASNA and pSP72-alpha-neo-alpha-GFP-ASNA episome, overexpression of GFP-tagged ASNA in Leishmania donovani Bob strain MHOM/SD/62/1SCL2D, recombinant expression of N-terminally His6-tagged enzyme in Escherichia coli strain BL21 [Leishmania donovani]
Purification: recombinant His6-tagged enzyme from Escherichia coli strain BL21 by nickel affinity chromatography to over 95% purity [Leishmania donovani]
Application: drug development (the absence of an LdASNA homologue from humans and its essentiality for the parasites make LdASNA a drug target) [Leishmania donovani]
Names used: AsnA [Leishmania donovani]; Asparagine synthetase A [Leishmania donovani]; bacterial type asparagine synthetase A [Leishmania donovani]; LDBPK_300470 [Leishmania donovani]

Lomelino, C.L.; Andring, J.T.; McKenna, R.; Kilberg, M.S. Asparagine synthetase function, structure, and role in disease (2017), J. Biol. Chem., 292, 19952-19958 .
Organisms: Escherichia coli, Homo sapiens
Protein: asnB (P22106) [Escherichia coli]; ASNS (P08243) [Homo sapiens]
Reaction and mechanism: ATP + L-aspartate + L-glutamine + H2O = AMP + diphosphate + L-asparagine + L-glutamate (reaction mechanism, structure-function relationship) [Homo sapiens, Escherichia coli]
Natural substrates and products: ATP + L-aspartate + L-glutamine + H2O -> AMP + diphosphate + L-asparagine + L-glutamate [Homo sapiens, Escherichia coli]; ATP + L-aspartate + NH3 -> AMP + diphosphate + L-asparagine [Homo sapiens, Escherichia coli]; L-glutamine + H2O -> L-glutamate + NH3 [Homo sapiens, Escherichia coli]
Cofactors: ATP [Homo sapiens, Escherichia coli]
Metals and ions: Mg2+ (required) [Homo sapiens, Escherichia coli]
Function: malfunction (asparagine synthetase deficiency, ASD, is a neurological disorder having severe impacts on psychomotor development and mortality at an early age. Children with mutations in the ASNS gene exhibit developmental delays, intellectual disability, microcephaly, intractable seizures, and progressive brain atrophy. Mutations in the ASNS gene have been clinically associated with asparagine synthetase deficiency (ASD), phenotype. Neurologic disorder associated with asparagine synthetase deficiency (ASD). The transcription factor ATF4 binds to an enhancer element within the proximal promoter of the ASNS gene and activates transcription. Role of ATF4 in tumor cell survival and proliferation, ATF4 knockdown causes reduced survival in HT-1080 fibrosarcoma and DLD-1 colorectal adenocarcinoma cells in the absence of nonessential amino acids. Reduced proliferative capacity and increased apoptosis correlate with lower ASNS expression in the ATF4-deficient cells. Supplementation of the tumor cells with asparagine, but not other amino acids, leads to increased cell survival. Role of ASNS activity in modulating tumor growth) [Homo sapiens]; glutamine binds in a manner so that the carboxamide group is oriented toward the interface of the two domains to allow the transfer of an ammonia group from glutamine to aspartate [Escherichia coli]; glutamine is predicted to bind in a manner so that the carboxamide group is oriented toward the interface of the two domains to allow the transfer of an ammonia group from glutamine to aspartate [Homo sapiens]; physiological function (asparagine synthetase (ASNS) catalyzes the synthesis of asparagine and glutamate from aspartate and glutamine in an ATP-dependent amidotransferase reaction) [Escherichia coli]; physiological function (asparagine synthetase (ASNS) catalyzes the synthesis of asparagine and glutamate from aspartate and glutamine in an ATP-dependent amidotransferase reaction. Elevated ASNS protein expression is associated with resistance to asparaginase therapy in childhood acute lymphoblastic leukemia. Regulation of ASNS expression, overview. transcription factor ATF4 binds to an enhancer element within the proximal promoter of the ASNS gene and activates transcription. Asparagine depletion activates the amino acid response, AAR, whereas endoplasmic reticulum stress activates the unfolded protein response, UPR) [Homo sapiens]
Expression: up-regulated (ASNS activity is highly responsive to cellular stress, primarily by increased transcription from the single gene located on chromosome 7. The transcription factor ATF4 binds to an enhancer element within the proximal promoter of the ASNS gene and activates transcription) [Homo sapiens]
Source tissue: adenocarcinoma cell [Homo sapiens]; DLD-1 cell [Homo sapiens]; fibrosarcoma cell [Homo sapiens]; HT-1080 cell [Homo sapiens]
Variants: A380S (naturally occuring mutation, homozygous mutation, mutation of a polar residue in the hydrophobic region) [Homo sapiens]; A6E (naturally occuring mutation, compound heterozygous, mutation of a charged amino acid in hydrophobic region, causing steric clash with Phe8) [Homo sapiens]; F362V (naturally occuring mutation, homozygous mutation, causes a decrease in van der Waals interactions) [Homo sapiens]; G289A (naturally occuring mutation, compound heterozygous, mutation proximal to the ATP-binding site, causing steric hindrance with Ser293) [Homo sapiens]; L145S (naturally occuring mutation, compound heterozygous, mutation of a polar side chain in hydrophobic region) [Homo sapiens]; L247W (naturally occuring mutation, causes a decrease in van der Waals interactions) [Homo sapiens]; identification of two naturally occuring nonsense mutations, R407* and W541Cfs*5 (frameshift mutation), leading to truncated enzyme mutants [Homo sapiens]; R340H (naturally occuring mutation, homozygous mutation, causes a loss of hydrogen bonds, and a steric clash with Phe482) [Homo sapiens]; R49Q (naturally occuring mutation, homozygous mutation of the glutamine-binding site, causes loss of hydrogen bonding) [Homo sapiens]; R550C (naturally occuring mutation, causes a decrease in side chain length likely to result in loss of interactions) [Homo sapiens]; R550C (naturally occuring mutation, homozygous mutation, causes a decrease in side chain length likely to result in loss of interactions) [Homo sapiens]; S480F (naturally occuring mutation, compound heterozygous, mutation of a nonpolar residue on protein surface that may decrease solubility) [Homo sapiens]; T337I (naturally occuring mutation, Proximal to ATP-binding site, causes a hydrophobic patch on protein that may decrease solubility) [Homo sapiens]; V489D (naturally occuring mutation, compound heterozygous, inserts a charged amino acid in hydrophobic region) [Homo sapiens]; Y398C (naturally occuring mutation, homozygous mutation, causes a decrease in van der Waals interactions, solvent-accessible thiol group) [Homo sapiens]
Subunits: x * 65000, about, sequence calculation [Escherichia coli]; the enzyme contains two functional domains, the N-terminal domain (residues 1-208) consists of a two-layer, antiparallel beta-sheet core surrounded by four alpha-helices, this domain harbors the glutamine-binding pocket, consisting of residues Arg49, Asn75, Glu77, and Asp97. The C-terminal domain (residues 209-561) is composed primarily of alpha-helices, but also encompasses a five-stranded, parallel beta-sheet that contains the ATP-binding site: residues Leu256, Val288, Asp295, Ser363, Gly364, Glu365, and Asp401 [Homo sapiens]
Crystal structure: crystal structure analysis, PDB ID 1CT9 [Escherichia coli]
Cloning: gene asnB [Escherichia coli]; gene ASNS, a single copy gene located on chromosome 7 [Homo sapiens]
Names used: AS-B [Escherichia coli]; ASNS [Homo sapiens]; Asparagine synthetase [Homo sapiens, Escherichia coli]